Mathematical modeling of the hypothalamic-pituitary-adrenal system activity (CellML model, repository ModelEngineering/ExplorerSB)

Publication: PMID 16112688

This CellML model runs in PCEnv and OpenCell, but not in COR because the free variable is dimensionless. The units are consistent throughout, and the mdeol runs to reproduce figure 4 from the paper. In order to reproduce figure 4, equation 7 was discarded and the variables were defined explicitly as described in the legend for figure 4. The model must be run for roughly 1 day before it stabilizes.
ABSTRACT: Mathematical modeling has proven to be valuable in understanding of the complex biological systems dynamics. In the present report we have developed an initial model of the hypothalamic-pituitary-adrenal system self-regulatory activity. A four-dimensional non-linear differential equation model of the hormone secretion was formulated and used to analyze plasma cortisol levels in humans. The aim of this work was to explore in greater detail the role of this system in normal, homeostatic, conditions, since it is the first and unavoidable step in further understanding of the role of this complex neuroendocrine system in pathophysiological conditions. Neither the underlying mechanisms nor the physiological significance of this system are fully understood yet.
The original paper reference is cited below:
Mathematical modeling of the hypothalamic-pituitary-adrenal system activity, Smiljana Jelic, Zeljko Cupic, and Ljiljana Kolar-Anic, 2005, Mathematical Biosciences, 197, pp173-187. PubMed ID: 16112688

Component environment
  time = tau / C_0
Component a
  values: a = 4.39927
  A = C_1 * a
  d(a)/dtau = K - ((1 + alpha + beta) * a + a * g^2)
Component g
  values: g = 1.96477
  G = C_2 * g
  d(g)/dtau = (1 - alpha) * a + a * g^2 - (L + gamma * g)
Component reaction_constants
  values: alpha = 0.008, beta = 1.485, gamma = 11.385, L = 0.1, k2 = 0.0006 per second, k3 = 4.8e-06 per second, k6 = 0.000891 per second, k7 = 0.006831 per second, k0 = 8.7831e-11 molar per second, k4 = 2.1e+12 per molar2 per second, km = 6.9001e-14 molar per second, K = 30
  C_0 = k2
  C_1 = sqrt(k2 / k4)
  C_2 = sqrt(k2 / k4)